Reaction: L-dehydroascorbic acid + (R)-octopamine + H2O = H(+) + tyramine + L-ascorbate + O2
Mass and charge balanced.

The same reaction in each source database:
- SABIO-RK: O2 + L-Ascorbate + Tyramine = H2O + Dehydroascorbate + 1-(4-Hydroxyphenyl)-2-aminoethanol

Names: dopamine beta-monooxygenase
EC numbers: 1.14.17.1 (dopamine beta-monooxygenase)
Source identifiers: SABIO-RK 6939
MetaNetX MNXR191891
